Candidate Homo sapiens genes, from OCR of the figure and alias matching: CEBPB, CITED4, MTOR

Caption: Exercise and pregnancy decrease glucose catabolism, which appears critical for physiologic growth. Exercise decreases phosphofructokinase (PFK) activity and glucose catabolism acutely. This coordinates ancillary biosynthetic pathway activity and activates the exercise gene program, i.e., it decreases expression of Cebpb and increases expression of Cited4. Pregnancy-induced changes in progesterone increase Pdk4, which decreases PDH activity and glucose catabolism to promote cardiac growth. The gene programs triggered by this metabolic change remain unclear. Under conditions of pressure overload, as occurs in hypertension, PFK activity is augmented, which would alter ancillary biosynthetic pathway activity. High glucose utilization also appears to diminish Kruppel-like factor (KLF) 15, which suppresses the expression of BCAA catabolic enzymes. This increases BCAA levels in the heart, which activates mTOR and promotes cell hypertrophy.
Paper: A metabocentric view of cardiac remodeling. Bradford G. Hill. Curr Opin Physiol. ;10:43-48. PMC7430807, F2
Pathway figure: Metabocentric view of cardiac remodeling
